Protein: SLC12A4 (solute carrier family 12 member 4)
Species: Homo sapiens
Database: PhosphoSitePlus regulatory sites
Protein type: Membrane protein, integral; Membrane protein, multi-pass; Transporter; Transporter, SLC family
UniProt: Q9UP95

Modified sites with a known effect (1):
- Y1056 phosphorylation: NSEGDENyMEFLEVL | domain SLC12 | function: activity, inhibited | PMID 10942735
